Type: chemical
Organism: Homo sapiens

Targets:
[this chemical] up-regulates the activity of FFAR4 by chemical activation. PMID 31160049

Regulator: 3-(4-{[5-Fluoro-2-(4-methylphenyl)phenyl]methoxy}phenyl)propanoic acid
Identifier: CID:57522038